Relations of Homo sapiens PRR36 in Comparative Toxicogenomics Database, through Pathway Commons
This database curates links between chemicals and genes. Its gene-to-gene pairs are inferred by rule, often only because both genes are linked to the same chemical, so the cited papers may not show a direct effect.

PRR36 has its expression controlled by TGFB1 [PMID 30165855].
PRR36 is affected by 17beta-estradiol [PMID 30165855]; FR900359 [PMID 37730182]; N(alpha)-methyl-L-tryptophan [PMID 31054353]; caffeine [PMID 35688186]; carbamazepine [PMID 25979313]; niclosamide [PMID 36318118]; triclosan [PMID 30510588]; vorinostat [PMID 27188386].